EC 1.5.1.3: dihydrofolate reductase (BRENDA) (part 33 of 34)
Reaction: 5,6,7,8-tetrahydrofolate + NADP+ = 7,8-dihydrofolate + NADPH + H+

Application (continued):
- synthesis (develoment of a method for bacterial expression of mouse translation factor eIF4E tagged with mutant dihydrofolate reductase. Recombinant eIF4E and DHFR-eIF4E both show to significantly enhance in vitro translation in dose dependent manner by 75% at 0.0005 mM. Increased concentrations of eIF4E and DHFR-eIF4E significantly inhibit translation in a dose dependent manner by a maximum at 0.0022 mM of 60% and 90%, respectively); Mus musculus [Ghosh 2008]
- synthesis (the use of the dihydrofolate-reductase-targeted short hairpin RNA vector can enhance the IgG expression in the gene-amplified stable CHO cells and uphold the IgG expression in methotrexate-free cultures); Cricetulus griseus [Wu 2008]
- synthesis (transformation of murine dihydrofolate reductase cDNA by a series of nested PCRs to reproduce the amino acid coding sequence for bovine DHFR, which differs from the murine sequence by 19 amino acids. Expression of the bovine dihydrofolate reductase cDNA in bacterial cells produces a stable recombinant protein with high enzymatic activity and kinetic properties similar to those previously reported for the native protein); Mus musculus, Bos taurus [Cody 2008b]
- synthesis folate production by the mutant L62F in two-stage fermentation process with temperature shift-up from 30°C to 40°C increases by three-fold compared with the parental strain; Lactiplantibacillus plantarum [Khiralla 2019]

Names used:
- cf. EC 1.5.1.33; Trypanosoma brucei brucei [Tassone 2021]
- cf. EC 2.1.1.45; Trypanosoma brucei [Gibson 2016]
- 5,6,7,8-tetrahydrofolate: NADP+ oxidoreductase; Geobacillus stearothermophilus [Oyeyemi 2010]
- At2g16370; Arabidopsis thaliana [Corral 2018]
- At4g34570; Arabidopsis thaliana [Corral 2018]
- bifunctional dihydrofolate reductase-thymidylate synthase; Trypanosoma brucei brucei [Tassone 2021]
- bifunctional TS-DHFR; Toxoplasma gondii [Sharma 2013]
- BmDHFR; Brugia malayi [Perez-Abraham 2016]
- DFR-TS; Cryptosporidium hominis [Kumar 2014]
- DFR1; Candida albicans [DeJarnette 2020]
- DfrA; Lactiplantibacillus plantarum, Methylorubrum extorquens [Khiralla 2019, Burton 2018]
- DfrB; Methylorubrum extorquens [Burton 2018]
- DHFR; Escherichia coli, Thermotoga maritima, Gallus gallus, Toxoplasma gondii, Homo sapiens, Staphylococcus aureus, Bacillus anthracis, Streptococcus pneumoniae, Streptococcus mitis, Pneumocystis carinii, Pneumocystis jirovecii, Mus musculus, [Candida] glabrata, Plasmodium falciparum, Cryptosporidium hominis, Mycobacterium tuberculosis, Mycobacterium avium, Rattus norvegicus, Trypanosoma cruzi, Lacticaseibacillus casei, Trypanosoma brucei, Danio rerio, Candida albicans, Moritella profunda, Bombyx mori, Geobacillus stearothermophilus, Haloferax volcanii, Schistosoma mansoni, Klebsiella pneumoniae, Enterococcus faecalis, Brugia malayi, Trypanosoma brucei brucei [Schnell 2004, Maglia 2003, Shrimpton 2003, Gangjee 2008c, Oefner 2009, Cody 2009a, Groff 2009, Bourne 2009, Bowker 2009, McGuire 2009, Cody 2009b, Beierlein 2009, Srivastava 2008, Gangjee 2009a, Izbicka 2009, Liu 2009, Adane 2009, Adane 2008, Banjanac 2009, Gangjee 2008d, Bolstad 2008, Beierlein 2008, Gangjee 2009b, Frey 2009, Bennett 2009]
- DHFR; further papers [Leclerc 2010, Kumar 2010, Sanchez-del-Campo 2009, Heaslet 2009, Bag 2009, Chazarra 2010, Bag 2010, Schormann 2010, Marques 2010, Gangjee 2010, Batruch 2010, Ojha 2011, Kao 2010, Vanichtanankul 2011, Sun 2011, Yokota 2010, Czekster 2011, Liu 2013, Horiuchi 2010, Paulsen 2013, Evans 2010, Stojkovic 2012, Beierlein 2010, Wang 2012, Oyeyemi 2010]
- DHFR; further papers [Pieper 1998, Cody 2015, Serrao 2017, Cody 2013, Lamb 2014, Bourne 2014, Srinivasan 2015a, Srinivasan 2015b, Hughes 2015, Garro Martinez 2017, Perez-Abraham 2016, Wang 2016, Loveridge 2009, Sah 2018, Kimuda 2019, Tassone 2021]
- DHFR-TS; Trypanosoma brucei, Babesia gibsoni, Cryptosporidium hominis, Trypanosoma cruzi, Leishmania braziliensis, Leishmania panamensis, Trypanosoma brucei brucei [Gamarro 1995, Aboge 2008, Bolstad 2008, Osorio 2013, Gibson 2016, Tassone 2021]
- DHFR-TS1; Arabidopsis thaliana [Corral 2018]
- DHFR-TS2; Arabidopsis thaliana [Corral 2018]
- DHFR2; Homo sapiens [Hughes 2015]
- DHFRL1; Homo sapiens [Hughes 2015]
- DHFRLS; Mus musculus [Hughes 2015]
- dihydrofolate reductase; Plasmodium falciparum, Homo sapiens, Escherichia coli, Staphylococcus aureus, Streptococcus pneumoniae, Rattus norvegicus, Mycobacterium avium, Toxoplasma gondii, Pneumocystis carinii, Trypanosoma cruzi, Lacticaseibacillus casei, Shewanella violacea, Photobacterium profundum, Moritella yayanosii, Moritella japonica, Mus musculus, Trypanosoma brucei brucei [Chitnumsub 2004, McGuire 2009, Izbicka 2009, Banjanac 2009, Leclerc 2010, Heaslet 2009, Chazarra 2010, Lee 2010, Bag 2010, Schormann 2010, Marques 2010, Gangjee 2010, Batruch 2010, Ojha 2011, Kao 2010, Murakami 2010, Lim 2014, Kimuda 2019, Tassone 2021]
- dihydrofolate reductase-like; Homo sapiens [Hughes 2015]
- dihydrofolate reductase-thymidylate synthase; Babesia gibsoni, Trypanosoma cruzi, Leishmania braziliensis, Leishmania panamensis, Trypanosoma brucei [Aboge 2008, Osorio 2013, Gibson 2016]
- ecDHFR; Escherichia coli [Murakami 2010, Liu 2014]
- folA; Escherichia coli [Sah 2018, Oyen 2017]
- folA3; Haloarcula japonica [Miyashita 2015]
- FolM; Escherichia coli [Giladi 2003]
- hDHFR; Homo sapiens [Cody 2015]
- hDHFR-1; Haloferax volcanii [Ortenberg 2000]
- hDHFR-2; Haloferax volcanii [Ortenberg 2000]
- HjDHFR; Haloarcula japonica [Miyashita 2015]
- hvDHFR1; Haloferax volcanii [Wright 2002]
- hvDHFR2; Haloferax volcanii [Wright 2002]
- LAU_0427; Lausannevirus [Mueller 2017]
- LBRM_06_0830; Leishmania braziliensis [Osorio 2013]
- mDHFR; Mus musculus [Lim 2014]
- mjDHFR; Moritella japonica [Murakami 2010]
- myDHFR; Moritella yayanosii [Murakami 2010]
- pcDHFR; Pneumocystis carinii, Pneumocystis jirovecii [Cody 2015]
- PKNH_0509600; Plasmodium knowlesi [Ittarat 2018]
- ppDHFR; Photobacterium profundum [Murakami 2010]
- pteridine reductase; Trypanosoma cruzi [Labine 2020]
- PTR2; Trypanosoma cruzi [Labine 2020]
- R-plasmid-encoded dihydrofolate reductase; Escherichia coli [Kamath 2010]
- R67 DHFR; Escherichia coli [Kamath 2010]
- R67 dihydrofolate reductase; Escherichia coli [Divya 2007]
- S3DHFR; Staphylococcus aureus [Sekiguchi 2005]
- Smdhfr; Schistosoma mansoni [Serrao 2017]
- Smp 175230; Schistosoma mansoni [Serrao 2017]
- spDHFR; Streptococcus pneumoniae [Lee 2010]
- svDHFR; Shewanella violacea [Murakami 2010]
- tcptr1; Trypanosoma cruzi [Kimuda 2019]
- THY-1; Arabidopsis thaliana [Corral 2018]
- THY-2; Arabidopsis thaliana [Corral 2018]
- thymidylate synthase-dihydrofolate reductase; Toxoplasma gondii, Cryptosporidium hominis [Sharma 2013, Kumar 2014]
- thymidylate synthase-dihydrofolate reductase (bifunctional enzyme); Cryptosporidium hominis [Atreya 2004]
- TS-DHFR; Toxoplasma gondii [Sharma 2013]
- TS-DHFR (bifunctional enzyme); Cryptosporidium hominis [Atreya 2004]
- WUBG_00817; Wuchereria bancrofti [Tobias 2018]

References:
[Ortenberg 2000] Ortenberg, R.; Rozenblatt-Rosen, O.; Mevarech, M. The extremely halophilic archaeon Haloferax volcanii has two very different dihydrofolate reductases (2000), Mol. Microbiol., 35, 1493-1505.
[Gamarro 1995] Gamarro, F.; Yu, P.L.; Zhao, J.; Edman, U.; Greene, P.J.; Santi, D. Trypanosoma brucei dihydrofolate reductase-thymidylate synthase: gene isolation and expression and characterization of the enzyme (1995), Mol. Biochem. Parasitol., 72, 11-22.
[Chitnumsub 2004] Chitnumsub, P.; Yuvaniyama, J.; Vanichtanankul, J.; Kamchonwongpaisan, S.; Walkinshaw, M.D.; Yuthavong, Y. Characterization, crystallization and preliminary X-ray analysis of bifunctional dihydrofolate reductase-thymidylate synthase from Plasmodium falciparum (2004), Acta Crystallogr. Sect. D, 60, 780-783.
[Schnell 2004] Schnell, J.R.; Dyson, H.J.; Wright, P.E. Structure, dynamics, and catalytic function of dihydrofolate reductase (2004), Annu. Rev. Biophys. Biomol. Struct., 33, 119-140.
[Maglia 2003] Maglia, G.; Javed, M.H.; Allemann, R.K. Hydride transfer during catalysis by dihydrofolate reductase from Thermotoga maritima (2003), Biochem. J., 374, 529-535.
[Giladi 2003] Giladi, M.; Altman-Price, N.; Levin, I.; Levy, L.; Mevarech, M. FolM, a new chromosomally encoded dihydrofolate reductase in Escherichia coli (2003), J. Bacteriol., 185, 7015-7018.
[Atreya 2004] Atreya, C.E.; Anderson, K.S. Kinetic characterization of bifunctional thymidylate synthase-dihydrofolate reductase (TS-DHFR) from Cryptosporidium hominis: a paradigm shift for ts activity and channeling behavior (2004), J. Biol. Chem., 279, 18314-18322.
[Shrimpton 2003] Shrimpton, P.; Mullaney, A.; Allemann, R.K. Functional role for Tyr 31 in the catalytic cycle of chicken dihydrofolate reductase (2003), Proteins, 51, 216-223.
[Sekiguchi 2005] Sekiguchi, J.; Tharavichitkul, P.; Miyoshi-Akiyama, T.; Chupia, V.; Fujino, T.; Araake, M.; Irie, A.; Morita, K.; Kuratsuji, T.; Kirikae, T. Cloning and characterization of a novel trimethoprim-resistant dihydrofolate reductase from a nosocomial isolate of Staphylococcus aureus CM.S2 (IMCJ1454) (2005), Antimicrob. Agents Chemother., 49, 3948-3951.
[Ghosh 2008] Ghosh, P.; Cheng, J.; Chou, T.F.; Jia, Y.; Avdulov, S.; Bitterman, P.B.; Polunovsky, V.A.; Wagner, C.R. Expression, purification and characterization of recombinant mouse translation initiation factor eIF4E as a dihydrofolate reductase (DHFR) fusion protein (2008), Protein Expr. Purif., 60, 132-139.
[Cody 2008b] Cody, V.; Mao, Q.; Queener, S.F. Recombinant bovine dihydrofolate reductase produced by mutagenesis and nested PCR of murine dihydrofolate reductase cDNA (2008), Protein Expr. Purif., 62, 104-110.
[Divya 2007] Divya, N.; Grifith, E.; Narayana, N. Structure of the Q67H mutant of R67 dihydrofolate reductase-NADP+ complex reveals a novel cofactor binding mode (2007), Protein Sci., 16, 1063-1068.
[Wu 2008] Wu, S.C.; Hong, W.W.; Liu, J.H. Short hairpin RNA targeted to dihydrofolate reductase enhances the immunoglobulin G expression in gene-amplified stable Chinese hamster ovary cells (2008), Vaccine, 26, 4969-4974.
[Aboge 2008] Aboge, G.O.; Jia, H.; Terkawi, M.A.; Goo, Y.K.; Nishikawa, Y.; Sunaga, F.; Namikawa, K.; Tsuji, N.; Igarashi, I.; Suzuki, H.; Fujisaki, K.; Xuan, X. Cloning, expression and characterization of Babesia gibsoni dihydrofolate reductase-thymidylate synthase: inhibitory effect of antifolates on its catalytic activity and the parasite proliferation (2008), Antimicrob. Agents Chemother., 52, 4072-4080.
[Gangjee 2008c] Gangjee, A.; Qiu, Y.; Li, W.; Kisliuk, R.L. Potent dual thymidylate synthase and dihydrofolate reductase inhibitors: classical and nonclassical 2-amino-4-oxo-5-arylthio-substituted-6-methylthieno[2,3-d]pyrimidine antifolates (2008), J. Med. Chem., 51, 5789-5797.
[Oefner 2009] Oefner, C.; Parisi, S.; Schulz, H.; Lociuro, S.; Dale, G.E. Inhibitory properties and X-ray crystallographic study of the binding of AR-101, AR-102 and iclaprim in ternary complexes with NADPH and dihydrofolate reductase from Staphylococcus aureus (2009), Acta Crystallogr. Sect. D, 65, 751-757.
[Cody 2009a] Cody, V.; Pace, J.; Lin, L.; Gangjee, A. The Z isomer of 2,4-diaminofuro[2,3-d]pyrimidine antifolate promotes unusual crystal packing in a human dihydrofolate reductase ternary complex (2009), Acta Crystallogr. Sect. F, 65, 762-766.
[Groff 2009] Groff, D.; Thielges, M.C.; Cellitti, S.; Schultz, P.G.; Romesberg, F.E. Efforts toward the direct experimental characterization of enzyme microenvironments: tyrosine100 in dihydrofolate reductase (2009), Angew. Chem. Int. Ed. Engl., 48, 3478-3481.
[Bourne 2009] Bourne, C.R.; Bunce, R.A.; Bourne, P.C.; Berlin, K.D.; Barrow, E.W.; Barrow, W.W. Crystal structure of Bacillus anthracis dihydrofolate reductase with the dihydrophthalazine-based trimethoprim derivative RAB1 provides a structural explanation of potency and selectivity (2009), Antimicrob. Agents Chemother., 53, 3065-3073.
[Bowker 2009] Bowker, K.E.; Caspers, P.; Gaucher, B.; MacGowan, A.P. In vitro activities of three new dihydrofolate reductase inhibitors against clinical isolates of Gram-positive bacteria (2009), Antimicrob. Agents Chemother., 53, 4949-4952.
[McGuire 2009] McGuire, J.J.; Haile, W.H. Metabolism-blocked antifolates as potential anti-rheumatoid arthritis agents: 4-amino-4-deoxy-5,8,10-trideazapteroyl-D,L-4-methyleneglutamic acid (CH-1504) and its analogs (2009), Biochem. Pharmacol., 77, 1161-1172.
[Cody 2009b] Cody, V.; Pace, J.; Makin, J.; Piraino, J.; Queener, S.F.; Rosowsky, A. Correlations of inhibitor kinetics for Pneumocystis jirovecii and human dihydrofolate reductase with structural data for human active site mutant enzyme complexes (dagger) (double dagger) (2009), Biochemistry, 48, 1702-1711.
[Beierlein 2009] Beierlein, J.M.; Deshmukh, L.; Frey, K.M.; Vinogradova, O.; Anderson, A.C. The solution structure of Bacillus anthracis dihydrofolate reductase yields insight into the analysis of structure-activity relationships for novel inhibitors (2009), Biochemistry, 48, 4100-4108.
[Srivastava 2008] Srivastava, V.; Kumar, A.; Mishra, B.N.; Siddiqi, M.I. Molecular docking studies on DMDP derivatives as human DHFR inhibitors (2008), Bioinformation, 3, 180-188.
[Gangjee 2009a] Gangjee, A.; Li, W.; Lin, L.; Zeng, Y.; Ihnat, M.; Warnke, L.A.; Green, D.W.; Cody, V.; Pace, J.; Queener, S.F. Design, synthesis, and X-ray crystal structures of 2,4-diaminofuro[2,3-d]pyrimidines as multireceptor tyrosine kinase and dihydrofolate reductase inhibitors (2009), Bioorg. Med. Chem., 17, 7324-7336.
[Izbicka 2009] Izbicka, E.; Diaz, A.; Streeper, R.; Wick, M.; Campos, D.; Steffen, R.; Saunders, M. Distinct mechanistic activity profile of pralatrexate in comparison to other antifolates in in vitro and in vivo models of human cancers (2009), Cancer Chemother. Pharmacol., 64, 993-999.
[Liu 2009] Liu, J.; Bolstad, D.B.; Smith, A.E.; Priestley, N.D.; Wright, D.L.; Anderson, A.C. Probing the active site of Candida glabrata dihydrofolate reductase with high resolution crystal structures and the synthesis of new inhibitors (2009), Chem. Biol. Drug Des., 73, 62-74.
[Adane 2009] Adane, L.; Patel, D.S.; Bharatam, P.V. Shape- and chemical feature-based 3D-pharmacophore model generation and virtual screening: identification of potential leads for P. falciparum DHFR enzyme inhibition (2009), Chem. Biol. Drug Des., 75, 115-126.
[Adane 2008] Adane, L.; Bharatam, P.V. Modelling and informatics in the analysis of P. falciparum DHFR enzyme inhibitors (2008), Curr. Med. Chem., 15, 1552-1569.
[Banjanac 2009] Banjanac, M.; Tatic, I.; Ivezic, Z.; Tomic, S.; Dumic, J. Pyrimido-pyrimidines: A novel class of dihydrofolate reductase inhibitors (2009), Food Technol. Biotechnol., 47, 236-245.
[Gangjee 2008d] Gangjee, A.; Adair, O.O.; Pagley, M.; Queener, S.F. N9-substituted 2,4-diaminoquinazolines: synthesis and biological evaluation of lipophilic inhibitors of Pneumocystis carinii and Toxoplasma gondii dihydrofolate reductase (2008), J. Med. Chem., 51, 6195-6200.
[Bolstad 2008] Bolstad, D.B.; Bolstad, E.S.; Frey, K.M.; Wright, D.L.; Anderson, A.C. Structure-based approach to the development of potent and selective inhibitors of dihydrofolate reductase from Cryptosporidium (2008), J. Med. Chem., 51, 6839-6852.
[Beierlein 2008] Beierlein, J.M.; Frey, K.M.; Bolstad, D.B.; Pelphrey, P.M.; Joska, T.M.; Smith, A.E.; Priestley, N.D.; Wright, D.L.; Anderson, A.C. Synthetic and crystallographic studies of a new inhibitor series targeting Bacillus anthracis dihydrofolate reductase (2008), J. Med. Chem., 51, 7532-7540.
[Gangjee 2009b] Gangjee, A.; Li, W.; Kisliuk, R.L.; Cody, V.; Pace, J.; Piraino, J.; Makin, J. Design, synthesis, and X-ray crystal structure of classical and nonclassical 2-amino-4-oxo-5-substituted-6-ethylthieno[2,3-d]pyrimidines as dual thymidylate synthase and dihydrofolate reductase inhibitors and as potential antitumor agents (2009), J. Med. Chem., 52, 4892-4902.
[Frey 2009] Frey, K.M.; Liu, J.; Lombardo, M.N.; Bolstad, D.B.; Wright, D.L.; Anderson, A.C. Crystal structures of wild-type and mutant methicillin-resistant Staphylococcus aureus dihydrofolate reductase reveal an alternate conformation of NADPH that may be linked to trimethoprim resistance (2009), J. Mol. Biol., 387, 1298-1308.
[Bennett 2009] Bennett, B.C.; Wan, Q.; Ahmad, M.F.; Langan, P.; Dealwis, C.G. X-ray structure of the ternary MTX-NADPH complex of the anthrax dihydrofolate reductase: a pharmacophore for dual-site inhibitor design (2009), J. Struct. Biol., 166, 162-171.
[Leclerc 2010] Leclerc, G.J.; Mou, C.; Leclerc, G.M.; Mian, A.M.; Barredo, J.C. Histone deacetylase inhibitors induce FPGS mRNA expression and intracellular accumulation of long-chain methotrexate polyglutamates in childhood acute lymphoblastic leukemia: implications for combination therapy (2010), Leukemia, 24, 552-562.
[Kumar 2010] Kumar, M.; Vijayakrishnan, R.; Subba Rao, G. In silico structure-based design of a novel class of potent and selective small peptide inhibitor of Mycobacterium tuberculosis dihydrofolate reductase, a potential target for anti-TB drug discovery (2010), Mol. Divers., 14, 5955-60.
[Sanchez-del-Campo 2009] Sanchez-del-Campo, L.; Tarraga, A.; Montenegro, M.F.; Cabezas-Herrera, J.; Rodriguez-Lopez, J.N. Melanoma activation of 3-o-(3,4,5-trimethoxybenzoyl)-(-)-epicatechin to a potent irreversible inhibitor of dihydrofolate reductase (2009), Mol. Pharm., 6, 883-894.
[Heaslet 2009] Heaslet, H.; Harris, M.; Fahnoe, K.; Sarver, R.; Putz, H.; Chang, J.; Subramanyam, C.; Barreiro, G.; Miller, J. Structural comparison of chromosomal and exogenous dihydrofolate reductase from Staphylococcus aureus in complex with the potent inhibitor trimethoprim (2009), Proteins, 76, 706-717.
[Bag 2009] Bag, S.; Tawari, N.; Degani, M. Insight into inhibitory activity of mycobacterial dihydrofolate reductase inhibitors by in-silico molecular modeling approaches (2009), QSAR Comb. Sci., 28, 296-311.
[Chazarra 2010] Chazarra, S.; Aznar-Cervantes, S.; Sanchez-del-Campo, L.; Cabezas-Herrera, J.; Xiaofeng, W.; Cenis, J.L.; Rodriguez-Lopez, J.N. Purification and kinetic properties of human recombinant dihydrofolate reductase produced in Bombyx mori chrysalides (2010), Appl. Biochem. Biotechnol., 162, 1834-1846.
[Lee 2010] Lee, J.; Yennawar, N.H.; Gam, J.; Benkovic, S.J. Kinetic and structural characterization of dihydrofolate reductase from Streptococcus pneumoniae (2010), Biochemistry, 49, 195-206.
[Bag 2010] Bag, S.; Tawari, N.R.; Degani, M.S.; Queener, S.F. Design, synthesis, biological evaluation and computational investigation of novel inhibitors of dihydrofolate reductase of opportunistic pathogens (2010), Bioorg. Med. Chem., 18, 3187-3197.
[Schormann 2010] Schormann, N.; Velu, S.E.; Murugesan, S.; Senkovich, O.; Walker, K.; Chenna, B.C.; Shinkre, B.; Desai, A.; Chattopadhyay, D. Synthesis and characterization of potent inhibitors of Trypanosoma cruzi dihydrofolate reductase (2010), Bioorg. Med. Chem., 18, 4056-4066.
[Marques 2010] Marques, S.M.; Enyedy, E.A.; Supuran, C.T.; Krupenko, N.I.; Krupenko, S.A.; Santos, M.A. Pteridine-sulfonamide conjugates as dual inhibitors of carbonic anhydrases and dihydrofolate reductase with potential antitumor activity (2010), Bioorg. Med. Chem., 18, 5081-5089.
[Gangjee 2010] Gangjee, A.; Jain, H.D.; Phan, J.; Guo, X.; Queener, S.F.; Kisliuk, R.L. 2,4-Diamino-5-methyl-6-substituted arylthio-furo[2,3-d]pyrimidines as novel classical and nonclassical antifolates as potential dual thymidylate synthase and dihydrofolate reductase inhibitors (2010), Bioorg. Med. Chem., 18, 953-961.
[Batruch 2010] Batruch, I.; Javasky, E.; Brown, E.D.; Organ, M.G.; Johnson, P.E. Thermodynamic and NMR analysis of inhibitor binding to dihydrofolate reductase (2010), Bioorg. Med. Chem., 18, 8485-8492.
[Ojha 2011] Ojha, H.; Gahlot, P.; Tiwari, A.K.; Pathak, M.; Kakkar, R. Quantitative Structure Activity Relationship Study of 2,4,6-Trisubstituted-s-triazine Derivatives as Antimalarial Inhibitors of Plasmodium Falciparum Dihydrofolate Reductase (2011), Chem. Biol. Drug Des., 77, 57-62.
[Kao 2010] Kao, T.T.; Tu, H.C.; Chang, W.N.; Chen, B.H.; Shi, Y.Y.; Chang, T.C.; Fu, T.F. Grape seed extract inhibits the growth and pathogenicity of Staphylococcus aureus by interfering with dihydrofolate reductase activity and folate-mediated one-carbon metabolism (2010), Int. J. Food Microbiol., 141, 17-27.
[Murakami 2010] Murakami, C.; Ohmae, E.; Tate, S.; Gekko, K.; Nakasone, K.; Kato, C. Cloning and characterization of dihydrofolate reductases from deep-sea bacteria (2010), J. Biochem., 147, 591-599.
[Vanichtanankul 2011] Vanichtanankul, J.; Taweechai, S.; Yuvaniyama, J.; Vilaivan, T.; Chitnumsub, P.; Kamchonwongpaisan, S.; Yuthavong, Y. Trypanosomal dihydrofolate reductase reveals natural antifolate resistance (2011), ACS Chem. Biol., 6, 905-911.
[Sun 2011] Sun, S.; Gui, Y.; Jiang, Q.; Song, H. Dihydrofolate reductase is required for the development of heart and outflow tract in zebrafish (2011), Acta Biochim. Biophys. Sin., 43, 957-969.
[Yokota 2010] Yokota, A.; Takahashi, H.; Takenawa, T.; Arai, M. Probing the roles of conserved arginine-44 of Escherichia coli dihydrofolate reductase in its function and stability by systematic sequence perturbation analysis (2010), Biochem. Biophys. Res. Commun., 391, 1703-1707.
[Kamath 2010] Kamath, G.; Howell, E.; Agarwal, P. The tail wagging the dog: Insights into catalysis in R67 dihydrofolate reductase (2010), Biochemistry, 49, 9078-9088.
[Czekster 2011] Czekster, C.M.; Vandemeulebroucke, A.; Blanchard, J.S. Kinetic and chemical mechanism of the dihydrofolate reductase from Mycobacterium tuberculosis (2011), Biochemistry, 50, 367-375.
[Liu 2013] Liu, C.T.; Wang, L.; Goodey, N.M.; Hanoian, P.; Benkovic, S.J. Temporally overlapped but uncoupled motions in dihydrofolate reductase catalysis (2013), Biochemistry, 52, 5332-5334.
[Horiuchi 2010] Horiuchi, Y.; Ohmae, E.; Tate, S.; Gekko, K. Coupling effects of distal loops on structural stability and enzymatic activity of Escherichia coli dihydrofolate reductase revealed by deletion mutants (2010), Biochim. Biophys. Acta, 1804, 846-855.
[Paulsen 2013] Paulsen, J.L.; Viswanathan, K.; Wright, D.L.; Anderson, A.C. Structural analysis of the active sites of dihydrofolate reductase from two species of Candida uncovers ligand-induced conformational changes shared among species (2013), Bioorg. Med. Chem. Lett., 23, 1279-1284.
[Evans 2010] Evans, R.M.; Behiry, E.M.; Tey, L.H.; Guo, J.; Loveridge, E.J.; Allemann, R.K. Catalysis by dihydrofolate reductase from the psychropiezophile Moritella profunda (2010), ChemBioChem, 11, 2010-2017.
[Stojkovic 2012] Stojkovic, V.; Perissinotti, L.L.; Willmer, D.; Benkovic, S.J.; Kohen, A. Effects of the donor-acceptor distance and dynamics on hydride tunneling in the dihydrofolate reductase catalyzed reaction (2012), J. Am. Chem. Soc., 134, 1738-1745.
[Beierlein 2010] Beierlein, J.M.; Karri, N.G.; Anderson, A.C. Targeted mutations of Bacillus anthracis dihydrofolate reductase condense complex structure-activity relationships (2010), J. Med. Chem., 53, 7327-7336.
[Wang 2012] Wang, W.; Gao, J.; Wang, J.; Liu, C.; Meng, Y. Cloning, expression and enzymatic properties analysis of dihydrofolate reductase gene from the silkworm, Bombyx mori (2012), Mol. Biol. Rep., 39, 10285-10291.
[Oyeyemi 2010] Oyeyemi, O.A.; Sours, K.M.; Lee, T.; Resing, K.A.; Ahn, N.G.; Klinman, J.P. Temperature dependence of protein motions in a thermophilic dihydrofolate reductase and its relationship to catalytic efficiency (2010), Proc. Natl. Acad. Sci. USA, 107, 10074-10079.
[Wright 2002] Wright, D.B.; Banks, D.D.; Lohman, J.R.; Hilsenbeck, J.L.; Gloss, L.M. The effect of salts on the activity and stability of Escherichia coli and Haloferax volcanii dihydrofolate reductases (2002), J. Mol. Biol., 323, 327-344.
[Pieper 1998] Pieper, U.; Kapadia, G.; Mevarech, M.; Herzberg, O. Structural features of halophilicity derived from the crystal structure of dihydrofolate reductase from the Dead Sea halophilic archaeon, Haloferax volcanii (1998), Structure, 6, 75-88.
[Miyashita 2015] Miyashita, Y.; Ohmae, E.; Nakasone, K.; Katayanagi, K. Effects of salt on the structure, stability, and function of a halophilic dihydrofolate reductase from a hyperhalophilic archaeon, Haloarcula japonica strain TR-1 (2015), Extremophiles, 19, 479-493.
[Cody 2015] Cody, V.; Pace, J.; Namjoshi, O.; Gangjee, A. Structure-activity correlations for three pyrido[2,3-d]pyrimidine antifolates binding to human and Pneumocystis carinii dihydrofolate reductase (2015), Acta Crystallogr. Sect. F, 71, 799-803 .
[Serrao 2017] Serrao, V.; Romanello, L.; Cassago, A.; de Souza, J.; Cheleski, J.; DeMarco, R.; Brandao-Neto, J.; Pereira, H. Structure and kinetics assays of recombinant Schistosoma mansoni dihydrofolate reductase (2017), Acta Trop., 170, 190-196 .
[Cody 2013] Cody, V.; Pace, J.; Queener, S.; Adair, O.; Gangjee, A. Kinetic and structural analysis for potent antifolate inhibition of Pneumocystis jirovecii, Pneumocystis carinii, and human dihydrofolate reductases and their active-site variants (2013), Antimicrob. Agents Chemother., 57, 2669-2677 .
[Lamb 2014] Lamb, K.M.; Lombardo, M.N.; Alverson, J.; Priestley, N.D.; Wright, D.L.; Anderson, A.C. Crystal structures of Klebsiella pneumoniae dihydrofolate reductase bound to propargyl-linked antifolates reveal features for potency and selectivity (2014), Antimicrob. Agents Chemother., 58, 7484-7491 .
[Sharma 2013] Sharma, H.; Landau, M.; Vargo, M.; Spasov, K.; Anderson, K. First three-dimensional structure of Toxoplasma gondii thymidylate synthase-dihydrofolate reductase Insights for catalysis, interdomain interactions, and substrate channeling (2013), Biochemistry, 52, 7305-7317 .
[Bourne 2014] Bourne, C.; Wakeham, N.; Webb, N.; Nammalwar, B.; Bunce, R.; Berlin, K.; Barrow, W. The structure and competitive substrate inhibition of dihydrofolate reductase from Enterococcus faecalis reveal restrictions to cofactor docking (2014), Biochemistry, 53, 1228-1238 .
[Osorio 2013] Osorio, E.; Aguilera, C.; Naranjo, N.; Mari­n, M.; Muskus, C. Biochemical characterization of the bifunctional enzyme dihydrofolate reductase-thymidylate synthase from Leishmania (Viannia) and its evaluation as a drug target (2013), Biomedica, 33, 393-401 .
[Kumar 2014] Kumar, V.P.; Cisneros, J.A.; Frey, K.M.; Castellanos-Gonzalez, A.; Wang, Y.; Gangjee, A.; White, A.C.; Jorgensen, W.L.; Anderson, K.S. Structural studies provide clues for analog design of specific inhibitors of Cryptosporidium hominis thymidylate synthase-dihydrofolate reductase (2014), Bioorg. Med. Chem. Lett., 24, 4158-4161 .
[Srinivasan 2015a] Srinivasan, B.; Tonddast-Navaei, S.; Skolnick, J. Ligand binding studies, preliminary structure-activity relationship and detailed mechanistic characterization of 1-phenyl-6,6-dimethyl-1,3,5-triazine-2,4-diamine derivatives as inhibitors of Escherichia coli dihydrofolate reductase (2015), Eur. J. Med. Chem., 103, 600-614 .
[Srinivasan 2015b] Srinivasan, B.; Skolnick, J. Insights into the slow-onset tight-binding inhibition of Escherichia coli dihydrofolate reductase detailed mechanistic characterization of pyrrolo [3,2-f] quinazoline-1,3-diamine and its derivatives as novel tight-binding inhibitors (2015), FEBS J., 282, 1922-1938 .
[Hughes 2015] Hughes, L.; Carton, R.; Minguzzi, S.; McEntee, G.; Deinum, E.E.; OConnell, M.J.; Parle-McDermott, A. An active second dihydrofolate reductase enzyme is not a feature of rat and mouse, but they do have activity in their mitochondria (2015), FEBS Lett., 589, 1855-1862 .
[Garro Martinez 2017] Garro Martinez, J.; Andrada, M.; Vega-Hissi, E.; Garibotto, F.; Nogueras, M.; Rodri­guez, R.; Cobo, J.; Enriz, R.; Estrada, M. Dihydrofolate reductase inhibitors a quantitative structure-activity relationship study using 2D-QSAR and 3D-QSAR methods (2017), Med. Chem. Res., 26, 247-261 .
[Gibson 2016] Gibson, M.W.; Dewar, S.; Ong, H.B.; Sienkiewicz, N.; Fairlamb, A.H. Trypanosoma brucei DHFR-TS revisited characterisation of a bifunctional and highly unstable recombinant dihydrofolate reductase-thymidylate synthase (2016), PLoS Negl. Trop. Dis., 10, e0004714 .
[Lim 2014] Lim, S.I.; Mizuta, Y.; Takasu, A.; Kim, Y.H.; Kwon, I. Site-specific bioconjugation of a murine dihydrofolate reductase enzyme by copper(I)-catalyzed azide-alkyne cycloaddition with retained activity (2014), PLoS ONE, 9, e98403 .
[Liu 2014] Liu, C.T.; Francis, K.; Layfield, J.P.; Huang, X.; Hammes-Schiffer, S.; Kohen, A.; Benkovic, S.J. Escherichia coli dihydrofolate reductase catalyzed proton and hydride transfers temporal order and the roles of Asp27 and Tyr100 (2014), Proc. Natl. Acad. Sci. USA, 111, 18231-18236 .
[Perez-Abraham 2016] Perez-Abraham, R.; Sanchez, K.; Alfonso, M.; Gubler, U.; Siekierka, J.; Goodey, N. Expression, purification and enzymatic characterization of Brugia malayi dihydrofolate reductase (2016), Protein Expr. Purif., 128, 81-85 .
[Wang 2016] Wang, N.; McCammon, J.A. Substrate channeling between the human dihydrofolate reductase and thymidylate synthase (2016), Protein Sci., 25, 79-86 .
[Loveridge 2009] Loveridge, E.; Rodriguez, R.; Swanwick, R.; Allemann, R. Effect of dimerization on the stability and catalytic activity of dihydrofolate reductase from the hyperthermophile Thermotoga maritima (2009), Biochemistry, 48, 5922-5933 .
[Sah 2018] Sah, S.; Shah, R.; Govindan, A.; Varada, R.; Rex, K.; Varshney, U. Utilisation of 10-formyldihydrofolate as substrate by dihydrofolate reductase (DHFR) and 5-aminoimidazole-4-carboxamide ribonucleotide (AICAR) tranformylase/IMP cyclohydrolase (PurH) in Escherichia coli (2018), Microbiology, 164, 982-991 .
[Mueller 2017] Mueller, L.; Hauser, P.; Gauye, F.; Greub, G. Lausannevirus encodes a functional dihydrofolate reductase susceptible to proguanil (2017), Antimicrob. Agents Chemother., 61, e02573 .
[Khiralla 2019] Khiralla, G.; El-Tarras, A.; Elhariry, H. Dihydrofolate reductase thermosensitive (ts-dfrA) mutant induces dihydrofolate overproduction by Lactobacillus plantarum (2019), Food Biotechnol., 33, 17-33 .
[Burton 2018] Burton, M.; Abanobi, C.; Wang, K.; Ma, Y.; Rasche, M. Substrate specificity analysis of dihydrofolate/dihydromethanopterin reductase homologs in methylotrophic alpha-proteobacteria (2018), Front. Microbiol., 9, 2439 .
[Oyen 2017] Oyen, D.; Fenwick, R.B.; Aoto, P.C.; Stanfield, R.L.; Wilson, I.A.; Dyson, H.J.; Wright, P.E. Defining the structural basis for allosteric product release from E. coli dihydrofolate reductase using NMR relaxation dispersion (2017), J. Am. Chem. Soc., 139, 11233-11240 .
[Labine 2020] Labine, M.; DePledge, L.; Feirer, N.; Greenwich, J.; Fuqua, C.; Allen, K. Enzymatic and mutational analysis of the PruA pteridine reductase required for pterin-dependent control of biofilm formation in Agrobacterium tumefaciens (2020), J. Bacteriol., 202, e00098-20 .
[Kimuda 2019] Kimuda, M.P.; Laming, D.; Hoppe, H.C.; Tastan Bishop, Oe. Identification of novel potential inhibitors of pteridine reductase 1 in Trypanosoma brucei via computational structure-based approaches and in vitro inhibition assays (2019), Molecules, 24, 142 .
[DeJarnette 2020] DeJarnette, C.; Luna-Tapia, A.; Estredge, L.R.; Palmer, G.E. Dihydrofolate reductase is a valid target for antifungal development in the human pathogen Candida albicans (2020), mSphere, 5, e00374 .
[Ittarat 2018] Ittarat, W.; Pornthanakasem, W.; Mungthin, M.; Suwandittakul, N.; Leelayoova, S.; Tarnchompoo, B.; Yuthavong, Y.; Kongkasuriyachai, D.; Leartsakulpanich, U. Characterization of Plasmodium knowlesi dihydrofolate reductase-thymidylate synthase and sensitivity to antifolates (2018), Parasitol. Int., 67, 787-792 .
[Tassone 2021] Tassone, G.; Landi, G.; Linciano, P.; Francesconi, V.; Tonelli, M.; Tagliazucchi, L.; Costi, M.P.; Mangani, S.; Pozzi, C. Evidence of pyrimethamine and cycloguanil analogues as dual inhibitors of Trypanosoma brucei pteridine reductase and dihydrofolate reductase (2021), Pharmaceuticals, 14, 636 .
[Corral 2018] Corral, M.; Haywood, J.; Stehl, L.; Stubbs, K.; Murcha, M.; Mylne, J. Targeting plant dihydrofolate reductase with antifolates and mechanisms for genetic resistance (2018), Plant J., 95, 727-742 .
[Tobias 2018] Tobias, A.M.; Toska, D.; Lange, K.; Eck, T.; Bhat, R.; Janson, C.A.; Rotella, D.P.; Gubler, U.; Goodey, N.M. Expression, purification, and inhibition profile of dihydrofolate reductase from the filarial nematode Wuchereria bancrofti (2018), PLoS ONE, 13, e0197173 .